UNC13A (unc-13 homolog A)
Homo sapiens, OmniPath curated transcription factor targets

Targets, with the resources that list them (1):
- SNAP25_STX1A_VAMP2: SIGNOR; PMID 30267828
